Left side:
- a plastoquinone: POLYMER:9562; formula C8H8O2(C5H8)n, charge (0)(0)n; polymer of CHEBI:17757
- 15-cis-phytoene: CHEBI:27787; formula C40H64, charge 0; SMILES CC(C)=CCC/C(C)=C/CC/C(C)=C/CC/C(C)=C/C=C\C=C(/C)CC/C=C(\C)CC/C=C(\C)CCC=C(C)C
Right side:
- 15,9'-di-cis-phytofluene: CHEBI:61990; formula C40H62, charge 0; SMILES CC(C)=CCC/C(C)=C/CC/C(C)=C\C=C\C(C)=C\C=C/C=C(\C)CC/C=C(\C)CC/C=C(\C)CCC=C(C)C
- a plastoquinol: POLYMER:9561; formula C8H10O2(C5H8)n, charge (0)(0)n; polymer of CHEBI:62192
Status: approved, chemically balanced.

Enzymes curated in Swiss-Prot (10 proteins, 10 organisms):
- Arabidopsis thaliana (Mouse-ear cress): PDS, 15-cis-phytoene desaturase, chloroplastic/chromoplastic (Q07356; experimental; PMID:9914519)
- Capsicum annuum (Capsicum pepper): PDS, 15-cis-phytoene desaturase, chloroplastic/chromoplastic (P80093; experimental; PMID:1396714, PMID:15503129)
- Narcissus pseudonarcissus (Daffodil): PDS1, 15-cis-phytoene desaturase, chloroplastic/chromoplastic (Q40406; experimental; PMID:29176862, PMID:8653112)
- Oryza sativa subsp. indica (Rice): PDS1, 15-cis-phytoene desaturase, chloroplastic/chromoplastic (A2XDA1; experimental; PMID:26147209, PMID:29176862)
- Solanum lycopersicum (Tomato) (Lycopersicon esculentum): PDS, 15-cis-phytoene desaturase, chloroplastic/chromoplastic (P28554; experimental; PMID:1594600)
- Synechococcus elongatus (strain ATCC 33912 / PCC 7942 / FACHB-805) (Anacystis nidulans R2): pds, 15-cis-phytoene desaturase (P26294; experimental; PMID:9226712)
- Glycine max (Soybean) (Glycine hispida): PDS1, 15-cis-phytoene desaturase, chloroplastic/chromoplastic (P28553; by similarity)
- Oncidium hybrid cultivar (Orchid): PDS, 15-cis-phytoene desaturase, chloroplastic/chromoplastic (C3VEP9; by similarity)
- Oryza sativa subsp. japonica (Rice): PDS, 15-cis-phytoene desaturase, chloroplastic/chromoplastic (Q0DUI8; by similarity)
- Zea mays (Maize): PDS1, 15-cis-phytoene desaturase, chloroplastic/chromoplastic (P49086; by similarity)

Literature: PMID:15503129

These participants make up RHEA:46152: a plastoquinone + 15-cis-phytoene = 15,9'-di-cis-phytofluene + a plastoquinol
Cross-references: MetaCyc RXN-12243; KEGG R09653
Comment: RHEA:46152 part of RHEA:30287
